Equation: di-trans,octa-cis-undecaprenyl diphospho-N-acetyl-alpha-D-muramoyl-L-alanyl-D-glutamyl-meso-2,6-diaminopimeloyl-D-alanyl-D-alanine + UDP-N-acetyl-alpha-D-glucosamine = di-trans,octa-cis-undecaprenyl diphospho-[N-acetyl-alpha-D-glucosaminyl-(1->4)]-N-acetyl-alpha-D-muramoyl-L-alanyl-D-glutamyl-meso-2,6-diaminopimeloyl-D-alanyl-D-alanine + UDP + H(+)
Participants:
- di-trans,octa-cis-undecaprenyl diphospho-N-acetyl-alpha-D-muramoyl-L-alanyl-D-glutamyl-meso-2,6-diaminopimeloyl-D-alanyl-D-alanine [undecaprenyldiphospho-N-acetylmuramoyl-L-alanyl-D-γ-glutamyl-meso-2,6-diaminopimeloyl-D-alanyl-D-alanine(4−)]: CHEBI:61387; formula C87H139N7O23P2, charge -4; SMILES CC(=O)N[C@H]1[C@@H](OP(=O)([O-])OP(=O)([O-])OC/C=C(/C)CC/C=C(/C)CC/C=C(/C)CC/C=C(/C)CC/C=C(/C)CC/C=C(/C)CC/C=C(/C)CC/C=C(/C)CC/C=C(\C)CC/C=C(\C)CCC=C(C)C)O[C@H](CO)[C@@H](O)[C@@H]1O[C@H](C)C(=O)N[C@@H](C)C(=O)N[C@H](CCC(=O)N[C@@H](CCC[C@@H]([NH3+])C(=O)[O-])C(=O)N[C@H](C)C(=O)N[C@H](C)C(=O)[O-])C(=O)[O-]
- UDP-N-acetyl-alpha-D-glucosamine [UDP-N-acetyl-α-D-glucosamine(2−)]: CHEBI:57705; formula C17H25N3O17P2, charge -2; SMILES CC(=O)N[C@H]1[C@@H](OP(=O)([O-])OP(=O)([O-])OC[C@H]2O[C@@H](n3ccc(=O)[nH]c3=O)[C@H](O)[C@@H]2O)O[C@H](CO)[C@@H](O)[C@@H]1O
- di-trans,octa-cis-undecaprenyl diphospho-[N-acetyl-alpha-D-glucosaminyl-(1->4)]-N-acetyl-alpha-D-muramoyl-L-alanyl-D-glutamyl-meso-2,6-diaminopimeloyl-D-alanyl-D-alanine [undecaprenyldiphospho-N-acetyl-(N-acetylglucosaminyl)muramoyl-L-alanyl-D-γ-glutamyl-meso-2,6-diaminopimeloyl-D-alanyl-D-alanine(4−)]: CHEBI:61388; formula C95H152N8O28P2, charge -4; SMILES CC(=O)N[C@H]1[C@H](O[C@H]2[C@H](O[C@H](C)C(=O)N[C@@H](C)C(=O)N[C@H](CCC(=O)N[C@@H](CCC[C@@H]([NH3+])C(=O)[O-])C(=O)N[C@H](C)C(=O)N[C@H](C)C(=O)[O-])C(=O)[O-])[C@@H](NC(C)=O)[C@@H](OP(=O)([O-])OP(=O)([O-])OC/C=C(/C)CC/C=C(/C)CC/C=C(/C)CC/C=C(/C)CC/C=C(/C)CC/C=C(/C)CC/C=C(/C)CC/C=C(/C)CC/C=C(\C)CC/C=C(\C)CCC=C(C)C)O[C@@H]2CO)O[C@H](CO)[C@@H](O)[C@@H]1O
- UDP [UDP(3−)]: CHEBI:58223; formula C9H11N2O12P2, charge -3; SMILES O=c1ccn([C@@H]2O[C@H](COP(=O)([O-])OP(=O)([O-])[O-])[C@@H](O)[C@H]2O)c(=O)[nH]1
- H(+) [hydron]: CHEBI:15378; formula H, charge 1; SMILES [H+]
Reaction SMILES (left to right): CC(=O)N[C@H]1[C@@H](OP(=O)([O-])OP(=O)([O-])OC/C=C(/C)CC/C=C(/C)CC/C=C(/C)CC/C=C(/C)CC/C=C(/C)CC/C=C(/C)CC/C=C(/C)CC/C=C(/C)CC/C=C(\C)CC/C=C(\C)CCC=C(C)C)O[C@H](CO)[C@@H](O)[C@@H]1O[C@H](C)C(=O)N[C@@H](C)C(=O)N[C@H](CCC(=O)N[C@@H](CCC[C@@H]([NH3+])C(=O)[O-])C(=O)N[C@H](C)C(=O)N[C@H](C)C(=O)[O-])C(=O)[O-].CC(=O)N[C@H]1[C@@H](OP(=O)([O-])OP(=O)([O-])OC[C@H]2O[C@@H](N3C=CC(=O)NC3=O)[C@H](O)[C@@H]2O)O[C@H](CO)[C@@H](O)[C@@H]1O>>CC(=O)N[C@H]1[C@H](O[C@H]2[C@H](O[C@H](C)C(=O)N[C@@H](C)C(=O)N[C@H](CCC(=O)N[C@@H](CCC[C@@H]([NH3+])C(=O)[O-])C(=O)N[C@H](C)C(=O)N[C@H](C)C(=O)[O-])C(=O)[O-])[C@@H](NC(C)=O)[C@@H](OP(=O)([O-])OP(=O)([O-])OC/C=C(/C)CC/C=C(/C)CC/C=C(/C)CC/C=C(/C)CC/C=C(/C)CC/C=C(/C)CC/C=C(/C)CC/C=C(/C)CC/C=C(\C)CC/C=C(\C)CCC=C(C)C)O[C@@H]2CO)O[C@H](CO)[C@@H](O)[C@@H]1O.O=C1C=CN([C@@H]2O[C@H](COP(=O)([O-])OP(=O)([O-])[O-])[C@@H](O)[C@H]2O)C(=O)N1.[H+]
Status: approved, chemically balanced.

Enzymes curated in Swiss-Prot (607 proteins, 599 organisms):
- Escherichia coli (strain K12): murG (P17443; experimental; PMID:10338150, PMID:12538870, PMID:1649817)
- Acetivibrio thermocellus (strain ATCC 27405 / DSM 1237 / JCM 9322 / NBRC 103400 / NCIMB 10682 / NRRL B-4536 / VPI 7372) (Clostridium thermocellum): murG (A3DE27; by sequence model)
- Acidiphilium cryptum (strain JF-5): murG (A5FUL0; by sequence model)
- Acidithiobacillus ferrooxidans (strain ATCC 23270 / DSM 14882 / CIP 104768 / NCIMB 8455) (Ferrobacillus ferrooxidans (strain ATCC 23270)): murG (B7J3V2; by sequence model)
- Acidithiobacillus ferrooxidans (strain ATCC 53993 / BNL-5-31) (Leptospirillum ferrooxidans (ATCC 53993)): murG (B5ELC3; by sequence model)
- Acidothermus cellulolyticus (strain ATCC 43068 / DSM 8971 / 11B): murG (A0LTM3; by sequence model)
- Acidovorax ebreus (strain TPSY) (Diaphorobacter sp. (strain TPSY)): murG (B9MFR2; by sequence model)
- Acidovorax sp. (strain JS42): murG (A1WC06; by sequence model)
- Acinetobacter baumannii (strain AB0057): murG (B7ICE5; by sequence model)
- Acinetobacter baumannii (strain AB307-0294): murG (B7GV73; by sequence model)
- Acinetobacter baumannii (strain ACICU): murG (B2I1J5; by sequence model)
- Acinetobacter baumannii (strain ATCC 17978 / DSM 105126 / CIP 53.77 / LMG 1025 / NCDC KC755 / 5377): murG (A3M9Y1; by sequence model)
- Acinetobacter baumannii (strain AYE): murG (B0V9F5; by sequence model)
- Acinetobacter baumannii (strain SDF): murG (B0VNZ9; by sequence model)
- Acinetobacter baylyi (strain ATCC 33305 / BD413 / ADP1): murG (Q6F703; by sequence model)
- Actinobacillus pleuropneumoniae serotype 3 (strain JL03): murG (B0BRH7; by sequence model)
- Actinobacillus pleuropneumoniae serotype 5b (strain L20): murG (A3MY90; by sequence model)
- Actinobacillus pleuropneumoniae serotype 7 (strain AP76): murG (B3GZK8; by sequence model)
- Aeromonas hydrophila subsp. hydrophila (strain ATCC 7966 / DSM 30187 / BCRC 13018 / CCUG 14551 / JCM 1027 / KCTC 2358 / NCIMB 9240 / NCTC 8049): murG (A0KPX2; by sequence model)
- Aeromonas salmonicida (strain A449): murG (A4SI56; by sequence model)
- Agrobacterium fabrum (strain C58 / ATCC 33970) (Agrobacterium tumefaciens (strain C58)): murG (Q8UDM8; by sequence model)
- Albidiferax ferrireducens (strain ATCC BAA-621 / DSM 15236 / T118) (Rhodoferax ferrireducens): murG (Q21SW9; by sequence model)
- Alcanivorax borkumensis (strain ATCC 700651 / DSM 11573 / NCIMB 13689 / SK2): murG (Q0VS02; by sequence model)
- Aliivibrio fischeri (strain ATCC 700601 / ES114) (Vibrio fischeri): murG (Q5E2Q0; by sequence model)
- Aliivibrio fischeri (strain MJ11) (Vibrio fischeri): murG (B5FB35; by sequence model)
- Aliivibrio salmonicida (strain LFI1238) (Vibrio salmonicida (strain LFI1238)): murG (B6ELH5; by sequence model)
- Alkalilimnicola ehrlichii (strain ATCC BAA-1101 / DSM 17681 / MLHE-1): murG (Q0A6K2; by sequence model)
- Alkaliphilus metalliredigens (strain QYMF): murG (A6TS61; by sequence model)
- Alkaliphilus oremlandii (strain OhILAs) (Clostridium oremlandii (strain OhILAs)): murG (A8MH36; by sequence model)
- Alteromonas mediterranea (strain DSM 17117 / CIP 110805 / LMG 28347 / Deep ecotype): murG (B4RWX9; by sequence model)
- Amoebophilus asiaticus (strain 5a2): murG (B3ET95; by sequence model)
- Anaeromyxobacter dehalogenans (strain 2CP-C): murG (Q2IG27; by sequence model)
- Anaeromyxobacter dehalogenans (strain ATCC BAA-258 / DSM 21875 / 2CP-1): murG (B8J8E8; by sequence model)
- Anaeromyxobacter sp. (strain Fw109-5): murG (A7HH67; by sequence model)
- Anaeromyxobacter sp. (strain K): murG (B4UES1; by sequence model)
- Anaplasma marginale (strain St. Maries): murG (Q5PB22; by sequence model)
- Anoxybacillus flavithermus (strain DSM 21510 / WK1): murG (B7GGI2; by sequence model)
- Aquifex aeolicus (strain VF5): murG (O67238; by sequence model)
- Aromatoleum aromaticum (strain DSM 19018 / LMG 30748 / EbN1) (Azoarcus sp. (strain EbN1)): murG (Q5P6Z6; by sequence model)
- Arthrobacter sp. (strain FB24): murG (A0JV94; by sequence model)
- Azoarcus olearius: murG (A1K3U6; by sequence model)
- Azotobacter vinelandii (strain DJ / ATCC BAA-1303): murG (C1DQ99; by sequence model)
- Bacillus anthracis: murG2 (Q81JE6; by sequence model); murG1 (Q81JG5; by sequence model)
- Bacillus cereus (strain ATCC 10987 / NRS 248): murG2 (Q730T5; by sequence model); murG1 (Q732F8; by sequence model)
- Bacillus cereus (strain ATCC 14579 / DSM 31 / CCUG 7414 / JCM 2152 / NBRC 15305 / NCIMB 9373 / NCTC 2599 / NRRL B-3711): murG2 (Q812T8; by sequence model); murG1 (Q812W5; by sequence model); murG3 (Q812Y1; by sequence model)
- Bacillus cereus (strain ZK / E33L): murG2 (Q634T3; by sequence model); murG1 (Q636B6; by sequence model)
- Bacillus cytotoxicus (strain DSM 22905 / CIP 110041 / 391-98 / NVH 391-98): murG (A7GRN6; by sequence model)
- Bacillus licheniformis (strain ATCC 14580 / DSM 13 / JCM 2505 / CCUG 7422 / NBRC 12200 / NCIMB 9375 / NCTC 10341 / NRRL NRS-1264 / Gibson 46): murG (Q65JY0; by sequence model)
- Bacillus pumilus (strain SAFR-032): murG (A8FCY1; by sequence model)
- Bacillus subtilis (strain 168): murG (P37585; by sequence model)
- Bacillus thuringiensis (strain Al Hakam): murG1 (A0RHC3; by sequence model); murG2 (A0RHT1; by sequence model); murG3 (A0RIN0; by sequence model)
- Bacillus thuringiensis subsp. konkukian (strain 97-27): murG2 (Q6HDR3; by sequence model); murG1 (Q6HEQ4; by sequence model)
- Bacillus velezensis (strain DSM 23117 / BGSC 10A6 / LMG 26770 / FZB42) (Bacillus amyloliquefaciens subsp. plantarum): murG (A7Z4E5; by sequence model)
- Bacteroides fragilis (strain ATCC 25285 / DSM 2151 / CCUG 4856 / JCM 11019 / LMG 10263 / NCTC 9343 / Onslow / VPI 2553 / EN-2): murG (Q5LIJ7; by sequence model)
- Bacteroides fragilis (strain YCH46): murG (Q64ZM1; by sequence model)
- Bacteroides thetaiotaomicron (strain ATCC 29148 / DSM 2079 / JCM 5827 / CCUG 10774 / NCTC 10582 / VPI-5482 / E50): murG (Q8A258; by sequence model)
- Bartonella bacilliformis (strain ATCC 35685 / KC583 / Herrer 020/F12,63): murG (A1UTC5; by sequence model)
- Bartonella henselae (strain ATCC 49882 / DSM 28221 / CCUG 30454 / Houston 1) (Rochalimaea henselae): murG (Q6G2Q5; by sequence model)
- Bartonella quintana (strain Toulouse) (Rochalimaea quintana): murG (Q6G124; by sequence model)
- Bartonella tribocorum (strain DSM 28219 / CCUG 45778 / CIP 105476 / IBS 506): murG (A9IWA5; by sequence model)
- Baumannia cicadellinicola subsp. Homalodisca coagulata: murG (Q1LSW5; by sequence model)
- Bdellovibrio bacteriovorus (strain ATCC 15356 / DSM 50701 / NCIMB 9529 / HD100): murG (Q6MIG1; by sequence model)
- Bifidobacterium adolescentis (strain ATCC 15703 / DSM 20083 / NCTC 11814 / E194a): murG (A1A2E9; by sequence model)
- Bifidobacterium longum (strain DJO10A): murG (B3DQN1; by sequence model)
- Bifidobacterium longum (strain NCC 2705): murG (Q8CY50; by sequence model)
- Bifidobacterium longum subsp. infantis (strain ATCC 15697 / DSM 20088 / JCM 1222 / NCTC 11817 / S12): murG (B7GQ78; by sequence model)
- Blochmanniella floridana: murG (Q7U346; by sequence model)
- Blochmanniella pennsylvanica (strain BPEN): murG (Q493Q1; by sequence model)
- Bordetella avium (strain 197N): murG (Q2KVG0; by sequence model)
- Bordetella bronchiseptica (strain ATCC BAA-588 / NCTC 13252 / RB50) (Alcaligenes bronchisepticus): murG (Q7WFS2; by sequence model)
- Bordetella parapertussis (strain 12822 / ATCC BAA-587 / NCTC 13253): murG (Q7W4B4; by sequence model)
- Bordetella pertussis (strain Tohama I / ATCC BAA-589 / NCTC 13251): murG (Q7VUQ3; by sequence model)
- Bordetella petrii (strain ATCC BAA-461 / DSM 12804 / CCUG 43448 / CIP 107267 / Se-1111R): murG (A9I4V2; by sequence model)
- Borrelia garinii subsp. bavariensis (strain ATCC BAA-2496 / DSM 23469 / PBi) (Borreliella bavariensis): murG (Q660A8; by sequence model)
- Borrelia hermsii (strain HS1 / DAH): murG (B2S1A8; by sequence model)
- Borrelia turicatae (strain 91E135): murG (A1R0I9; by sequence model)
- Borreliella afzelii (strain PKo) (Borrelia afzelii): murG (Q0SM88; by sequence model)
- Borreliella burgdorferi (strain ATCC 35210 / DSM 4680 / CIP 102532 / B31) (Borrelia burgdorferi): murG (O51708; by sequence model)
- Borreliella burgdorferi (strain ZS7) (Borrelia burgdorferi): murG (B7J0L2; by sequence model)
- Bradyrhizobium diazoefficiens (strain JCM 10833 / BCRC 13528 / IAM 13628 / NBRC 14792 / USDA 110): murG (Q89FU7; by sequence model)
- Bradyrhizobium sp. (strain BTAi1 / ATCC BAA-1182): murG (A5EPK4; by sequence model)
- Bradyrhizobium sp. (strain ORS 278): murG (A4YZK3; by sequence model)
- Brucella abortus (strain 2308): murG (Q2YLY5; by sequence model)
- Brucella abortus (strain S19): murG (B2S6Q4; by sequence model)
- Brucella abortus biovar 1 (strain 9-941): murG (Q57C78; by sequence model)
- Brucella anthropi (strain ATCC 49188 / DSM 6882 / CCUG 24695 / JCM 21032 / LMG 3331 / NBRC 15819 / NCTC 12168 / Alc 37) (Ochrobactrum anthropi): murG (A6WZQ6; by sequence model)
- Brucella canis (strain ATCC 23365 / NCTC 10854 / RM-666): murG (A9M690; by sequence model)
- Brucella melitensis biotype 1 (strain ATCC 23456 / CCUG 17765 / NCTC 10094 / 16M): murG (Q8YI66; by sequence model)
- Brucella melitensis biotype 2 (strain ATCC 23457): murG (C0RE70; by sequence model)
- Brucella ovis (strain ATCC 25840 / 63/290 / NCTC 10512): murG (A5VRH7; by sequence model)
- Brucella suis (strain ATCC 23445 / NCTC 10510): murG (B0CHM0; by sequence model)
- Brucella suis biovar 1 (strain 1330): murG (Q8CY39; by sequence model)
- Buchnera aphidicola subsp. Acyrthosiphon pisum (strain 5A): murG (B8D914; by sequence model)
- Buchnera aphidicola subsp. Acyrthosiphon pisum (strain APS) (Acyrthosiphon pisum symbiotic bacterium): murG (P57311; by sequence model)
- Buchnera aphidicola subsp. Acyrthosiphon pisum (strain Tuc7): murG (B8D7B9; by sequence model)
- Buchnera aphidicola subsp. Baizongia pistaciae (strain Bp): murG (P59424; by sequence model)
- Buchnera aphidicola subsp. Schizaphis graminum (strain Sg): murG (Q8K9T4; by sequence model)
- Burkholderia ambifaria (strain ATCC BAA-244 / DSM 16087 / CCUG 44356 / LMG 19182 / AMMD) (Burkholderia cepacia (strain AMMD)): murG (Q0BIK1; by sequence model)
- Burkholderia ambifaria (strain MC40-6): murG (B1YSS4; by sequence model)
- Burkholderia cenocepacia (strain ATCC BAA-245 / DSM 16553 / LMG 16656 / NCTC 13227 / J2315 / CF5610) (Burkholderia cepacia (strain J2315)): murG (B4E6J2; by sequence model)
- Burkholderia cenocepacia (strain HI2424): murG (A0K486; by sequence model)
- Burkholderia lata (strain ATCC 17760 / DSM 23089 / LMG 22485 / NCIMB 9086 / R18194 / 383): murG (Q39JX0; by sequence model)
- Burkholderia mallei (strain ATCC 23344): murG (Q62GS7; by sequence model)
- Burkholderia mallei (strain NCTC 10229): murG (A2S5U5; by sequence model)
- Burkholderia mallei (strain NCTC 10247): murG (A3MR63; by sequence model)
- Burkholderia mallei (strain SAVP1): murG (A1V0R8; by sequence model)
- Burkholderia multivorans (strain ATCC 17616 / 249): murG (A9AI96; by sequence model)
- Burkholderia orbicola (strain AU 1054): murG (Q1BZG3; by sequence model)
- Burkholderia orbicola (strain MC0-3): murG (B1JV78; by sequence model)
- Burkholderia pseudomallei (strain 1106a): murG (A3NZL5; by sequence model)
- Burkholderia pseudomallei (strain 1710b): murG (Q3JND8; by sequence model)
- Burkholderia pseudomallei (strain 668): murG (A3NDW4; by sequence model)
- Burkholderia pseudomallei (strain K96243): murG (Q63QJ7; by sequence model)
- Burkholderia thailandensis (strain ATCC 700388 / DSM 13276 / CCUG 48851 / CIP 106301 / E264): murG (Q2SZI3; by sequence model)
- Burkholderia vietnamiensis (strain G4 / LMG 22486) (Burkholderia cepacia (strain R1808)): murG (A4JB94; by sequence model)
- Caldanaerobacter subterraneus subsp. tengcongensis (strain DSM 15242 / JCM 11007 / NBRC 100824 / MB4) (Thermoanaerobacter tengcongensis): murG (Q8R9G6; by sequence model)
- Caldicellulosiruptor saccharolyticus (strain ATCC 43494 / DSM 8903 / Tp8T 6331): murG (A4XI04; by sequence model)
- Campylobacter fetus subsp. fetus (strain 82-40): murG (A0RP87; by sequence model)
- Campylobacter hominis (strain ATCC BAA-381 / DSM 21671 / CCUG 45161 / LMG 19568 / NCTC 13146 / CH001A): murG (A7I265; by sequence model)
- Campylobacter jejuni (strain RM1221): murG (Q5HU62; by sequence model)
- Campylobacter jejuni subsp. doylei (strain ATCC BAA-1458 / RM4099 / 269.97): murG (A7H2Z9; by sequence model)
- Campylobacter jejuni subsp. jejuni serotype O:2 (strain ATCC 700819 / NCTC 11168): murG (Q9PNQ2; by sequence model)
- Campylobacter jejuni subsp. jejuni serotype O:23/36 (strain 81-176): murG (A1W027; by sequence model)
- Campylobacter jejuni subsp. jejuni serotype O:6 (strain 81116 / NCTC 11828): murG (A8FM88; by sequence model)
- Carboxydothermus hydrogenoformans (strain ATCC BAA-161 / DSM 6008 / Z-2901): murG (Q3AAE6; by sequence model)
- Caulobacter vibrioides (strain ATCC 19089 / CIP 103742 / CB 15) (Caulobacter crescentus): murG (Q9A5A1; by sequence model)
- Caulobacter vibrioides (strain NA1000 / CB15N) (Caulobacter crescentus): murG (B8H091; by sequence model)
- Cellvibrio japonicus (strain Ueda107) (Pseudomonas fluorescens subsp. cellulosa): murG (B3PCM0; by sequence model)
- Cereibacter sphaeroides (strain ATCC 17023 / DSM 158 / JCM 6121 / CCUG 31486 / LMG 2827 / NBRC 12203 / NCIMB 8253 / ATH 2.4.1.) (Rhodobacter sphaeroides): murG (Q3J4M2; by sequence model)
- Cereibacter sphaeroides (strain ATCC 17025 / ATH 2.4.3) (Rhodobacter sphaeroides): murG (A4WQD5; by sequence model)
- Cereibacter sphaeroides (strain ATCC 17029 / ATH 2.4.9) (Rhodobacter sphaeroides): murG (A3PHS8; by sequence model)
- Chelativorans sp. (strain BNC1): murG (Q11GS5; by sequence model)
- Chlamydia abortus (strain DSM 27085 / S26/3) (Chlamydophila abortus): murG (Q5L524; by sequence model)
- Chlamydia caviae (strain ATCC VR-813 / DSM 19441 / 03DC25 / GPIC) (Chlamydophila caviae): murG (Q820E0; by sequence model)
- Chlamydia felis (strain Fe/C-56) (Chlamydophila felis): murG (Q255W4; by sequence model)
- Chlamydia muridarum (strain MoPn / Nigg): murG (Q9PLG2; by sequence model)
- Chlamydia pneumoniae (Chlamydophila pneumoniae): murG (Q9Z702; by sequence model)
- Chlamydia trachomatis serovar A (strain ATCC VR-571B / DSM 19440 / HAR-13): murG (Q3KKT1; by sequence model)
- Chlamydia trachomatis serovar D (strain ATCC VR-885 / DSM 19411 / UW-3/Cx): murG (O84766; by sequence model)
- Chlamydia trachomatis serovar L2 (strain ATCC VR-902B / DSM 19102 / 434/Bu): murG (B0B8Y7; by sequence model)
- Chlamydia trachomatis serovar L2b (strain UCH-1/proctitis): murG (B0BAL6; by sequence model)
- Chlorobaculum parvum (strain DSM 263 / NCIMB 8327) (Chlorobium vibrioforme subsp. thiosulfatophilum): murG (B3QLW4; by sequence model)
- Chlorobaculum tepidum (strain ATCC 49652 / DSM 12025 / NBRC 103806 / TLS) (Chlorobium tepidum): murG (Q8KGD4; by sequence model)
- Chlorobium chlorochromatii (strain CaD3): murG (Q3ANV3; by sequence model)
- Chlorobium limicola (strain DSM 245 / NBRC 103803 / 6330): murG (B3EIK8; by sequence model)
- Chlorobium luteolum (strain DSM 273 / BCRC 81028 / 2530) (Pelodictyon luteolum): murG (Q3B129; by sequence model)
- Chlorobium phaeobacteroides (strain DSM 266 / SMG 266 / 2430): murG (A1BJX8; by sequence model)
- Chlorobium phaeovibrioides (strain DSM 265 / 1930) (Prosthecochloris vibrioformis (strain DSM 265)): murG (A4SH02; by sequence model)
- Chloroherpeton thalassium (strain ATCC 35110 / GB-78): murG (B3QWT7; by sequence model)
- Christiangramia forsetii (strain DSM 17595 / CGMCC 1.15422 / KT0803) (Gramella forsetii): murG (A0M527; by sequence model)
- Chromobacterium violaceum (strain ATCC 12472 / DSM 30191 / JCM 1249 / CCUG 213 / NBRC 12614 / NCIMB 9131 / NCTC 9757 / MK): murG (Q7NPZ9; by sequence model)
- Chromohalobacter israelensis (strain ATCC BAA-138 / DSM 3043 / CIP 106854 / NCIMB 13768 / 1H11) (Chromohalobacter salexigens): murG (Q1QVG7; by sequence model)
- Citrifermentans bemidjiense (strain ATCC BAA-1014 / DSM 16622 / JCM 12645 / Bem) (Geobacter bemidjiensis): murG (B5EBQ1; by sequence model)
- Citrobacter koseri (strain ATCC BAA-895 / CDC 4225-83 / SGSC4696): murG (A8ALK6; by sequence model)
- Clavibacter michiganensis subsp. michiganensis (strain NCPPB 382): murG (A5CS51; by sequence model)
- Clavibacter sepedonicus (Clavibacter michiganensis subsp. sepedonicus): murG (B0RIJ3; by sequence model)
- Clostridioides difficile (strain 630) (Peptoclostridium difficile): murG (Q182Y6; by sequence model)
- Clostridium acetobutylicum (strain ATCC 824 / DSM 792 / JCM 1419 / IAM 19013 / LMG 5710 / NBRC 13948 / NRRL B-527 / VKM B-1787 / 2291 / W): murG (Q97GY4; by sequence model)
- Clostridium beijerinckii (strain ATCC 51743 / NCIMB 8052) (Clostridium acetobutylicum): murG (A6M1F0; by sequence model)
- Clostridium botulinum (strain 657 / Type Ba4): murG (C3L230; by sequence model)
- Clostridium botulinum (strain ATCC 19397 / Type A): murG (A7FX11; by sequence model)
- Clostridium botulinum (strain Alaska E43 / Type E3): murG (B2V1X5; by sequence model)
- Clostridium botulinum (strain Eklund 17B / Type B): murG (B2TLE0; by sequence model)
- Clostridium botulinum (strain Hall / ATCC 3502 / NCTC 13319 / Type A): murG (A5I5J5; by sequence model)
- Clostridium botulinum (strain Kyoto / Type A2): murG (C1FUF9; by sequence model)
- Clostridium botulinum (strain Langeland / NCTC 10281 / Type F): murG (A7GGX9; by sequence model)
- Clostridium botulinum (strain Loch Maree / Type A3): murG (B1KYH7; by sequence model)
- Clostridium botulinum (strain Okra / Type B1): murG (B1IKH3; by sequence model)
- Clostridium kluyveri (strain ATCC 8527 / DSM 555 / NBRC 12016 / NCIMB 10680 / K1): murG (A5MZ55; by sequence model)
- Clostridium novyi (strain NT): murG (A0Q182; by sequence model)
- Clostridium perfringens (strain 13 / Type A): murG (Q8XIQ1; by sequence model)
- Clostridium perfringens (strain ATCC 13124 / DSM 756 / JCM 1290 / NCIMB 6125 / NCTC 8237 / Type A): murG (Q0TNP7; by sequence model)
- Clostridium perfringens (strain SM101 / Type A): murG (Q0SRB4; by sequence model)
- Clostridium tetani (strain Massachusetts / E88): murG (Q893R7; by sequence model)
- Colwellia psychrerythraea (strain 34H / ATCC BAA-681) (Vibrio psychroerythus): murG (Q47VQ9; by sequence model)
- Corynebacterium diphtheriae (strain ATCC 700971 / NCTC 13129 / Biotype gravis): murG (Q6NGC8; by sequence model)
- Corynebacterium efficiens (strain DSM 44549 / YS-314 / AJ 12310 / JCM 11189 / NBRC 100395): murG (Q8FNU0; by sequence model)
- Corynebacterium glutamicum (strain ATCC 13032 / DSM 20300 / JCM 1318 / BCRC 11384 / CCUG 27702 / LMG 3730 / NBRC 12168 / NCIMB 10025 / NRRL B-2784 / 534): murG (Q8NNN5; by sequence model)
- Corynebacterium glutamicum (strain R): murG (A4QFM3; by sequence model)
- Corynebacterium jeikeium (strain K411): murG (Q4JW95; by sequence model)
- Coxiella burnetii (strain CbuG_Q212) (Coxiella burnetii (strain Q212)): murG (B6J2Q3; by sequence model)
- Coxiella burnetii (strain CbuK_Q154) (Coxiella burnetii (strain Q154)): murG (B6J5K3; by sequence model)
- Coxiella burnetii (strain Dugway 5J108-111): murG (A9KER3; by sequence model)
- Coxiella burnetii (strain RSA 331 / Henzerling II): murG (A9NA44; by sequence model)
- Coxiella burnetii (strain RSA 493 / Nine Mile phase I): murG (Q820X3; by sequence model)
- Crocosphaera subtropica (strain ATCC 51142 / BH68) (Cyanothece sp. (strain ATCC 51142)): murG (B1WVP7; by sequence model)
- Cronobacter sakazakii (strain ATCC BAA-894) (Enterobacter sakazakii): murG (A7MIE5; by sequence model)
- Cupriavidus metallidurans (strain ATCC 43123 / DSM 2839 / NBRC 102507 / CH34) (Ralstonia metallidurans): murG (Q1LIM6; by sequence model)
- Cupriavidus necator (strain ATCC 17699 / DSM 428 / KCTC 22496 / NCIMB 10442 / H16 / Stanier 337) (Ralstonia eutropha): murG (Q0K6M4; by sequence model)
- Cupriavidus pinatubonensis (strain JMP 134 / LMG 1197) (Cupriavidus necator (strain JMP 134)): murG (Q46WZ4; by sequence model)
- Cutibacterium acnes (strain DSM 16379 / KPA171202) (Propionibacterium acnes): murG (Q6A9Q2; by sequence model)
- Cytophaga hutchinsonii (strain ATCC 33406 / DSM 1761 / CIP 103989 / NBRC 15051 / NCIMB 9469 / D465): murG (Q11RH5; by sequence model)
- Dechloromonas aromatica (strain RCB): murG (Q47AA4; by sequence model)
- Deinococcus deserti (strain DSM 17065 / CIP 109153 / LMG 22923 / VCD115): murG (C1CW40; by sequence model)
- Deinococcus geothermalis (strain DSM 11300 / CIP 105573 / AG-3a): murG (Q1IXV9; by sequence model)
- Deinococcus radiodurans (strain ATCC 13939 / DSM 20539 / JCM 16871 / CCUG 27074 / LMG 4051 / NBRC 15346 / NCIMB 9279 / VKM B-1422 / R1): murG (Q9RWP0; by sequence model)
- Desulfitobacterium hafniense (strain DSM 10664 / DCB-2): murG (B8FT56; by sequence model)
- Desulfitobacterium hafniense (strain Y51): murG (Q24TE6; by sequence model)
- Desulforamulus reducens (strain ATCC BAA-1160 / DSM 100696 / MI-1) (Desulfotomaculum reducens): murG (A4J2B1; by sequence model)
- Desulforudis audaxviator (strain MP104C): murG (B1I4C4; by sequence model)
- Desulfotalea psychrophila (strain LSv54 / DSM 12343): murG (Q6AJ53; by sequence model)
- Dichelobacter nodosus (strain VCS1703A): murG (A5EY03; by sequence model)
- Dictyoglomus thermophilum (strain ATCC 35947 / DSM 3960 / H-6-12): murG (B5YEL3; by sequence model)
- Dictyoglomus turgidum (strain DSM 6724 / Z-1310): murG (B8E325; by sequence model)
- Ectopseudomonas mendocina (strain ymp) (Pseudomonas mendocina): murG (A4XQS4; by sequence model)
- Elusimicrobium minutum (strain Pei191): murG (B2KE54; by sequence model)
- Erwinia tasmaniensis (strain DSM 17950 / CFBP 7177 / CIP 109463 / NCPPB 4357 / Et1/99): murG (B2VD91; by sequence model)
- Erythrobacter litoralis (strain HTCC2594): murG (Q2NCZ0; by sequence model)
- Escherichia coli (strain 55989 / EAEC): murG (B7LFW0; by sequence model)
- Escherichia coli (strain ATCC 8739 / DSM 1576 / NBRC 3972 / NCIMB 8545 / WDCM 00012 / Crooks): murG (B1IR88; by sequence model)
- Escherichia coli (strain K12 / DH10B): murG (B1XC67; by sequence model)
- Escherichia coli (strain K12 / MC4100 / BW2952): murG (C4ZRI5; by sequence model)
- Escherichia coli (strain SE11): murG (B6HZ67; by sequence model)
- Escherichia coli (strain SMS-3-5 / SECEC): murG (B1LG27; by sequence model)
- Escherichia coli (strain UTI89 / UPEC): murG (Q1RGA5; by sequence model)
- Escherichia coli O127:H6 (strain E2348/69 / EPEC): murG (B7UIE0; by sequence model)
- Escherichia coli O139:H28 (strain E24377A / ETEC): murG (A7ZHI1; by sequence model)
- Escherichia coli O157:H7: murG (Q8X9Y8; by sequence model)
- Escherichia coli O157:H7 (strain EC4115 / EHEC): murG (B5YZC6; by sequence model)
- Escherichia coli O17:K52:H18 (strain UMN026 / ExPEC): murG (B7N7W3; by sequence model)
- Escherichia coli O1:K1 / APEC: murG (A1A7D5; by sequence model)
- Escherichia coli O45:K1 (strain S88 / ExPEC): murG (B7MAL3; by sequence model)
- Escherichia coli O6:H1 (strain CFT073 / ATCC 700928 / UPEC): murG (Q8FL64; by sequence model)
- Escherichia coli O6:K15:H31 (strain 536 / UPEC): murG (Q0TLP9; by sequence model)
- Escherichia coli O7:K1 (strain IAI39 / ExPEC): murG (B7NHJ6; by sequence model)
- Escherichia coli O8 (strain IAI1): murG (B7M133; by sequence model)
- Escherichia coli O81 (strain ED1a): murG (B7MNU9; by sequence model)
- Escherichia coli O9:H4 (strain HS): murG (A7ZW42; by sequence model)
- Escherichia fergusonii (strain ATCC 35469 / DSM 13698 / CCUG 18766 / IAM 14443 / JCM 21226 / LMG 7866 / NBRC 102419 / NCTC 12128 / CDC 0568-73): murG (B7LWF6; by sequence model)
- Exiguobacterium artemiae (strain DSM 17290 / CCUG 55495 / CIP 109462 / JCM 13490 / 255-15) (Exiguobacterium sibiricum): murG (B1YIT7; by sequence model)
- Exiguobacterium sp. (strain ATCC BAA-1283 / AT1b): murG (C4L5U5; by sequence model)
- Finegoldia magna (strain ATCC 29328 / DSM 20472 / WAL 2508) (Peptostreptococcus magnus): murG (B0S0Z5; by sequence model)
- Flavobacterium johnsoniae (strain ATCC 17061 / DSM 2064 / JCM 8514 / BCRC 14874 / CCUG 350202 / NBRC 14942 / NCIMB 11054 / UW101) (Cytophaga johnsonae): murG (A5FIY3; by sequence model)
- Flavobacterium psychrophilum (strain ATCC 49511 / DSM 21280 / CIP 103535 / JIP02/86): murG (A6H195; by sequence model)
- Francisella philomiragia subsp. philomiragia (strain ATCC 25017 / CCUG 19701 / FSC 153 / O#319-036): murG (B0TY93; by sequence model)
- Francisella tularensis subsp. holarctica (strain FTNF002-00 / FTA): murG (A7NDC0; by sequence model)
- Francisella tularensis subsp. holarctica (strain LVS): murG (Q2A2I7; by sequence model)
- Francisella tularensis subsp. holarctica (strain OSU18): murG (Q0BL37; by sequence model)
- Francisella tularensis subsp. mediasiatica (strain FSC147): murG (B2SGS8; by sequence model)
- Francisella tularensis subsp. novicida (strain ATCC 15482 / CCUG 33449 / U112): murG (A0Q766; by sequence model)
- Francisella tularensis subsp. tularensis (strain FSC 198): murG (Q14I26; by sequence model)
- Francisella tularensis subsp. tularensis (strain SCHU S4 / Schu 4): murG (Q5NGM4; by sequence model)
- Francisella tularensis subsp. tularensis (strain WY96-3418): murG (A4IX64; by sequence model)
- Frankia alni (strain DSM 45986 / CECT 9034 / ACN14a): murG (Q0RNP1; by sequence model)
- Frankia casuarinae (strain DSM 45818 / CECT 9043 / HFP020203 / CcI3): murG (Q2JD50; by sequence model)
- Fusobacterium nucleatum subsp. nucleatum (strain ATCC 25586 / DSM 15643 / BCRC 10681 / CIP 101130 / JCM 8532 / KCTC 2640 / LMG 13131 / VPI 4355): murG (Q8R5N5; by sequence model)
- Geobacillus kaustophilus (strain HTA426): murG (Q5L3H6; by sequence model)
- Geobacillus sp. (strain WCH70): murG (C5D4C2; by sequence model)
- Geobacillus thermodenitrificans (strain NG80-2): murG (A4IJS4; by sequence model)
- Geobacter metallireducens (strain ATCC 53774 / DSM 7210 / GS-15): murG (Q39YL9; by sequence model)
- Geobacter sp. (strain M21): murG (C6DZK6; by sequence model)
- Geobacter sulfurreducens (strain ATCC 51573 / DSM 12127 / PCA): murG (Q748D6; by sequence model)
- Geotalea daltonii (strain DSM 22248 / JCM 15807 / FRC-32) (Geobacter daltonii): murG (B9M172; by sequence model)
- Geotalea uraniireducens (strain Rf4) (Geobacter uraniireducens): murG (A5G8K0; by sequence model)
- Gillisella ampelina (strain ATCC BAA-846 / DSM 112012 / S4) (Agrobacterium vitis): murG (B9JY54; by sequence model)
- Glaesserella parasuis serovar 5 (strain SH0165) (Haemophilus parasuis): murG (B8F3B6; by sequence model)
- Gloeobacter violaceus (strain ATCC 29082 / PCC 7421): murG (Q7MBC4; by sequence model)
- Gloeothece citriformis (strain PCC 7424) (Cyanothece sp. (strain PCC 7424)): murG (B7KGH1; by sequence model)
- Gluconobacter oxydans (strain 621H) (Gluconobacter suboxydans): murG (Q5FUJ5; by sequence model)
- Granulibacter bethesdensis (strain ATCC BAA-1260 / CGDNIH1): murG (Q0BV25; by sequence model)
- Haemophilus ducreyi (strain 35000HP / ATCC 700724): murG (Q7U336; by sequence model)
- Haemophilus influenzae (strain 86-028NP): murG (Q4QLF8; by sequence model)
- Haemophilus influenzae (strain ATCC 51907 / DSM 11121 / KW20 / Rd): murG (P45065; by sequence model)
- Haemophilus influenzae (strain PittEE): murG (A5UCW8; by sequence model)
- Haemophilus influenzae (strain PittGG): murG (A5UIR2; by sequence model)
- Hahella chejuensis (strain KCTC 2396): murG (Q2S9Z2; by sequence model)
- Halalkalibacterium halodurans (strain ATCC BAA-125 / DSM 18197 / FERM 7344 / JCM 9153 / C-125) (Bacillus halodurans): murG (Q9K9T0; by sequence model)
- Halorhodospira halophila (strain DSM 244 / SL1) (Ectothiorhodospira halophila (strain DSM 244 / SL1)): murG (A1WYU3; by sequence model)
- Halothermothrix orenii (strain H 168 / OCM 544 / DSM 9562): murG (B8CWJ6; by sequence model)
- Helicobacter acinonychis (strain Sheeba): murG (Q17WB5; by sequence model)
- Helicobacter hepaticus (strain ATCC 51449 / 3B1): murG (Q7U322; by sequence model)
- Helicobacter pylori (strain ATCC 700392 / 26695) (Campylobacter pylori): murG (O25770; by sequence model)
- Helicobacter pylori (strain DSM 105292 / G27): murG (B5Z8F1; by sequence model)
- Helicobacter pylori (strain HPAG1): murG (Q1CSB1; by sequence model)
- Helicobacter pylori (strain J99 / ATCC 700824) (Campylobacter pylori J99): murG (Q9ZK59; by sequence model)
- Helicobacter pylori (strain P12): murG (B6JMZ5; by sequence model)
- Helicobacter pylori (strain Shi470): murG (B2UUR4; by sequence model)
- Herminiimonas arsenicoxydans: murG (A4G8T8; by sequence model)
- Histophilus somni (strain 129Pt) (Haemophilus somnus): murG (Q0I1D3; by sequence model)
- Hydrogenovibrio crunogenus (strain DSM 25203 / XCL-2) (Thiomicrospira crunogena): murG (Q31I59; by sequence model)
- Hyphomonas neptunium (strain ATCC 15444): murG (Q0BXU2; by sequence model)
- Idiomarina loihiensis (strain ATCC BAA-735 / DSM 15497 / L2-TR): murG (Q5R0M1; by sequence model)
- Jannaschia sp. (strain CCS1): murG (Q28NN5; by sequence model)
- Janthinobacterium sp. (strain Marseille) (Minibacterium massiliensis): murG (A6T2F8; by sequence model)
- Klebsiella pneumoniae subsp. pneumoniae (strain ATCC 700721 / MGH 78578): murG (A6T4N3; by sequence model)
- Klebsiella variicola (strain 342) (Klebsiella pneumoniae): murG (B5Y1U7; by sequence model)
- Koribacter versatilis (strain Ellin345): murG (Q1IKH0; by sequence model)
- Lachnoclostridium phytofermentans (strain ATCC 700394 / DSM 18823 / ISDg) (Clostridium phytofermentans): murG (A9KK83; by sequence model)
- Lachnospira eligens (strain ATCC 27750 / DSM 3376 / VPI C15-48 / C15-B4) (Eubacterium eligens): murG (C4Z1B5; by sequence model)

Enzyme classification: EC 2.4.1.227, undecaprenyldiphospho-muramoylpentapeptide beta-N-acetylglucosaminyltransferase
Gene Ontology function: GO:0051991 UDP-N-acetyl-D-glucosamine:N-acetylmuramoyl-L-alanyl-D-glutamyl-meso-2,6-diaminopimelyl-D-alanyl-D-alanine-diphosphoundecaprenol 4-beta-N-acetylglucosaminlytransferase activity
Cross-references: EcoCyc NACGLCTRANS-RXN; MetaCyc NACGLCTRANS-RXN; KEGG R05032
Rhea entry RHEA:31227. (part 1 of 2)
